SLC9A3-AS1 (Homo sapiens): relations recorded in Comparative Toxicogenomics Database

SLC9A3-AS1 is affected by 2,2',5,5'-tetrachlorobiphenyl [PMID 36804509]; acrylamide [PMID 32763439]; aristolochic acid A [PMID 33212167]; gold molecular entity [PMID 34973136].